EC 2.5.1.160: CGS (BRENDA)

Protein:
- Nicotiana tabacum [Clausen 1999]

Natural substrates and products:
- O-phospho-L-homoserine + L-cysteine -> L-cystathionine + phosphate; Nicotiana tabacum [Clausen 1999]

Substrates and products:
- no activity with N-acetyl-L-cysteine; Nicotiana tabacum [Clausen 1999]
- O-phospho-L-homoserine + 2-mercaptoethanol -> ? (32% activity compared to L-cysteine); Nicotiana tabacum [Clausen 1999]
- O-phospho-L-homoserine + D-cysteine -> ? (20% activity compared to L-cysteine); Nicotiana tabacum [Clausen 1999]
- O-phospho-L-homoserine + DL-penicillamine -> ? (1% activity compared to L-cysteine); Nicotiana tabacum [Clausen 1999]
- O-phospho-L-homoserine + L-cysteine -> L-cystathionine + phosphate (100% activity); Nicotiana tabacum [Clausen 1999]
- O-phospho-L-homoserine + L-cysteine methyl ester -> ? (26% activity compared to L-cysteine); Nicotiana tabacum [Clausen 1999]
- O-phospho-L-homoserine + reduced glutathione -> ? (2% activity compared to L-cysteine); Nicotiana tabacum [Clausen 1999]
- O-phospho-L-homoserine + sodium sulfide -> ? (62% activity compared to L-cysteine); Nicotiana tabacum [Clausen 1999]

Cofactors:
- pyridoxal 5'-phosphate (dependent on); Nicotiana tabacum [Clausen 1999]

Inhibitors (-):
- 3-(phosphonomethyl)pyridine-2-carboxylic acid (reversible competitive inhibition); Nicotiana tabacum [Clausen 1999]
- 4-(phosphonomethyl)pyridine-2-carboxylic acid (reversible competitive inhibition); Nicotiana tabacum [Clausen 1999]
- DL-E-2-amino-5-phosphono-3-pentenoic acid (reversible competitive inhibition); Nicotiana tabacum [Clausen 1999]
- DL-propargylglycine (irreversible inhibition, O-phospho-L-homoserine (1 mM) efficiently protects the enzyme against inactivation by 0.01 mM DL-propargylglycine, while 1 mM L-cysteine does not result in any protection); Nicotiana tabacum [Clausen 1999]
- Z-3-(2-phosphonoethen-1-yl)pyridine-2-carboxylic acid (reversible competitive inhibition); Nicotiana tabacum [Clausen 1999]

Ki:
- 0.018 mM for DL-propargylglycine (pH and temperature not specified in the publication); Nicotiana tabacum [Clausen 1999]
- 0.027 mM for DL-E-2-amino-5-phosphono-3-pentenoic acid (pH and temperature not specified in the publication); Nicotiana tabacum [Clausen 1999]
- 0.2 mM for 3-(phosphonomethyl)pyridine-2-carboxylic acid (pH and temperature not specified in the publication); Nicotiana tabacum [Clausen 1999]
- 0.3 mM for 4-(phosphonomethyl)pyridine-2-carboxylic acid (pH and temperature not specified in the publication); Nicotiana tabacum [Clausen 1999]
- 0.45 mM for Z-3-(2-phosphonoethen-1-yl)pyridine-2-carboxylic acid (pH and temperature not specified in the publication); Nicotiana tabacum [Clausen 1999]

KM:
- 0.23 mM for L-cysteine (pH and temperature not specified in the publication); Nicotiana tabacum [Clausen 1999]
- 7.1 mM for O-phospho-L-homoserine (pH and temperature not specified in the publication); Nicotiana tabacum [Clausen 1999]

Subunits:
- homotetramer (4 * 48945, calculated from amino acid sequence); Nicotiana tabacum [Clausen 1999]

Crystal structure:
- sitting drop vapor diffusion method, using 100 mM MES/NaOH, pH 6.5, 200 mM MgAc2 and 12 % (w/v) PEG8000; Nicotiana tabacum [Clausen 1999]

Cloning:
- expressed in Escherichia coli BL21(DE3) cells; Nicotiana tabacum [Clausen 1999]

Purification:
- Ni-NTA agarose column chromatography and Sephacryl S200 gel filtration; Nicotiana tabacum [Clausen 1999]

Names used:
- CGS; Nicotiana tabacum [Clausen 1999]
- cystathionine gamma-synthase; Nicotiana tabacum [Clausen 1999]
- MetB; Nicotiana tabacum [Clausen 1999]

References:
[Clausen 1999] Clausen, T.; Wahl, M.C.; Messerschmidt, A.; Huber, R.; Fuhrmann, J.C.; Laber, B.; Streber, W.; Steegborn, C. Cloning, purification, and characterization of cystathionine g-synthase from Nicotiana tabacum (1999), Biol. Chem., 380, 1237-1242.